GNP1 (SGD:S000002916)
GO-CAM causal activity model. Organism: Saccharomyces cerevisiae S288C.

Annotated activities:
- GNP1 has L-proline transmembrane transporter activity [genetic interaction: PMID 14968425]
- GNP1 has amino acid transmembrane transporter activity [direct assay: PMID 10654085]
- GNP1 acts in serine import across plasma membrane [mutant phenotype: PMID 32845888]
- GNP1 acts in intracellular sphingolipid homeostasis [mutant phenotype: PMID 32845888]
- GNP1 acts in amino acid transport [direct assay: PMID 10654085]
- GNP1 acts in transmembrane transport [direct assay: PMID 10654085]
Other statements:
- GNP1 (located in cell periphery) [high throughput direct assay: PMID 26928762]
- GNP1 (located in cellular bud neck) [high throughput direct assay: PMID 26928762]
- GNP1 (located in endoplasmic reticulum) [high throughput direct assay: PMID 26928762]
- GNP1 (located in mitochondrion) [high throughput direct assay: PMID 16823961]